# Ganglioside sulfo-GM1(NeuGc)(d20:0)

SwissLipids class SLM:000758494.
Synonyms: 3-O-sulfo-beta-D-galactosyl-(1->3)-N-acetyl-beta-D-galactosaminyl-(1->4)-[alpha-N-glycoloylneuraminosyl-(2->3)]-beta-D-galactosyl-(1->4)-beta-D-glucosyl-(1<->1')-ceramide(d20:0)(2-)
Parent class: 3-O-sulfo-beta-D-galactosyl-(1->3)-N-acetyl-beta-D-galactosaminyl-(1->4)-[alpha-N-glycoloylneuraminosyl-(2->3)]-beta-D-galactosyl-(1->4)-beta-D-glucosyl-(11')-ceramide(2-)
Formula: C58H100N3O35SR
SMILES: C([C@@H]([C@@H](CCCCCCCCCCCCCCCCC)O)NC(*)=O)O[C@H]1[C@@H]([C@H]([C@@H]([C@H](O1)CO)O[C@H]2[C@@H]([C@H]([C@H]([C@H](O2)CO)O[C@H]3[C@@H]([C@H]([C@H]([C@H](O3)CO)O)O[C@H]4[C@@H]([C@H]([C@H]([C@H](O4)CO)O)OS([O-])(=O)=O)O)NC(C)=O)O[C@@]5(C[C@@H]([C@H]([C@@](O5)([C@@H]([C@@H](CO)O)O)[H])NC(CO)=O)O)C([O-])=O)O)O)O
ChEBI: CHEBI:142325
Lipid structures in the class: 85